Reaction: (-)-hygrine (MNXM13448) = 1-methylpyrrolinium (MNXM1615)
Not balanced or not checked.
Compounds:
- (-)-hygrine (MNXM13448; chebi:92), C8H15NO, charge 0, SMILES CC(=O)C[C@@H]1CCCN1C
- 1-methylpyrrolinium (MNXM1615; chebi:27435), C5H10N, charge 1, SMILES C[N+]1=CCCC1

The same reaction in each source database:
- KEGG: 1-Methylpyrrolinium <=> (-)-Hygrine
- ModelSEED: 1-Methylpyrrolinium = (-)-Hygrine

Names: R08428

Source identifiers: KEGG R08428, ModelSEED rxn15734
MetaNetX MNXR111973
